cardiolipin biosynthesis I

Organisms with evidence: Escherichia coli K-12 substr. MG1655
Source: MetaCyc

Identifier: PWY-5668
Pathway class: Cardiolipin Biosynthesis
Part of: superpathway of phospholipid biosynthesis I (bacteria); superpathway of cardiolipin biosynthesis (bacteria)
Linked pathways: glycerone phosphate -> glycolysis I (from glucose 6-phosphate); a CDP-diacylglycerol -> CDP-diacylglycerol biosynthesis I
Expected taxonomic range: Bacteria
Key reactions: cardiolipin synthase
References: PMID 16738554, 22125496, 4292860, 15919996, 19054114, 8940025, 1323047, 1323035, 15778224, 1309518, 19578431, 3003065, 12232283, 10634942, 1661609, 793612

Summary:
a cardiolipin is an anionic membrane phospholipid. Along with phosphatidylglycerol, the anionic lipids are important for the biogenesis and function of membranes. Cardiolipin is present in the plasma membrane of bacteria and in the mitochondrial membrane in eukaryotes.

A main difference exists between bacterial and eukaryotic cardiolipin biosynthesis; In bacteria cardiolipin is formed by the condensation of two molecules of an L-1-phosphatidyl-glycerol, while in eukaryotes it is formed from one molecule of a CDP-diacylglycerol and one molecule of an L-1-phosphatidyl-glycerol.

Reactions in order:
1. a CDP-diacylglycerol + sn-glycerol 3-phosphate => CMP + 1-(3-sn-phosphatidyl)-sn-glycerol 3-phosphate + H+ (EC 2.7.8.5; PHOSPHAGLYPSYN-RXN)
   enzyme: phosphatidylglycerolphosphate synthase, gene not recorded; cofactors: Mn2+; activated by Triton X-100
   enzyme: CDP-diacylglycerol glycerol-3-phosphate 3-phosphatidyltransferase [Arabidopsis thaliana], encoded by PGPS1 (At2g39290); cofactors: Mn2+; activated by Triton X-100; inhibited by Ca2+
   enzyme: CDP-diacylglycerol--glycerol-3-phosphate 3-phosphatidyltransferase [Staphylococcus aureus], encoded by pgsA (Q2FZ11)
   enzyme: CDP-diacylglycerol--glycerol-3-phosphate 3-phosphatidyltransferase [Homo sapiens], encoded by PGS1 (Q32NB8)
   enzyme: phosphatidylglycerolphosphate synthase [Arabidopsis thaliana], encoded by PGPS2 (At3g55030); cofactors: Mn2+; activated by Triton X-100; inhibited by Ca2+
   enzyme: CDP-diacylglycerol—glycerol-3-phosphate 3-phosphatidyltransferase [Escherichia coli], encoded by pgsA (b1912); cofactors: Mg2+; inhibited by Ca2+, a CDP-diacylglycerol, a CDP-diacylglycerol (uncompetitive), L-glyceraldehyde 3-phosphate (competitive), sn-glycerol 3-phosphate; located in inner membrane (sensu Gram-negative Bacteria)
2. 1-(3-sn-phosphatidyl)-sn-glycerol 3-phosphate + H2O => an L-1-phosphatidyl-sn-glycerol + phosphate (EC 3.1.3.27; PGPPHOSPHA-RXN)
   enzyme: phosphatidylglycerophosphatase [Staphylococcus aureus], encoded by pgpB (Q2FYL6)
   enzyme: phosphatidylglycerophosphatase [Escherichia coli], encoded by pgpB (b1278); located in inner membrane (sensu Gram-negative Bacteria), outer membrane (sensu Gram-negative Bacteria)
   enzyme: phosphatidylglycerolphosphate phosphatase, gene not recorded; cofactors: Mg2+; inhibited by Mn2+, Triton X-100
   enzyme: phosphatidylglycerophosphatase [Escherichia coli], encoded by pgpC (b2560); cofactors: Mg2+; inhibited by phosphate, Hg2+, sodium fluoride; located in inner membrane (sensu Gram-negative Bacteria)
   enzyme: phosphatidylglycerophosphatase [Escherichia coli], encoded by pgpA (b0418); cofactors: Mg2+; located in inner membrane (sensu Gram-negative Bacteria)
3. 2 L-1-phosphatidyl-sn-glycerol => a cardiolipin + glycerol (EC 2.7.8.41; CARDIOLIPSYN-RXN)
   enzyme: cardiolipin synthase [Escherichia coli], encoded by clsA (b1249); activated by a 1-phosphatidyl-1D-myo-inositol, a 3-sn-phosphatidyl-L-serine, phosphate, an L-1-phosphatidylethanolamine; inhibited by 1-stearoyl-2-stearoyl-sn-glycerol 3-phosphate, dipalmitoyl phosphatidate, 1,2-dimyristoyl-sn-glycerol 3-phosphate, a cardiolipin (allosteric); located in inner membrane (sensu Gram-negative Bacteria)
   enzyme: cardiolipin synthase [Escherichia coli], encoded by clsB (b0789); activated by phosphate; inhibited by a cardiolipin, a 1,2-diacyl-sn-glycerol 3-phosphate; located in cytosol, inner membrane (sensu Gram-negative Bacteria)

Genes (9): PGPS1, pgsA, PGS1, PGPS2, pgpB, pgpC, pgpA, clsA, clsB
